LY9: innate immunity interactions
Curated in InnateDB. Organism: Homo sapiens.

- GRB2 interacts with LY9 (physical association). protein tri hybrid, PMID 15879090; pull down, fibroblast, kidney, PMID 15879090; coimmunoprecipitation, T cell, T-lymphocyte cell line, PMID 15879090
- LY9 interacts with SH2D1A (physical association). peptide array, PMID 19150402; affinity chromatography technology, PMID 11477068; affinity chromatography technology, PMID 11389028